Curated chemical-gene interactions, Comparative Toxicogenomics Database
Organism: Rattus norvegicus

The compound results in decreased expression of protein:
- Bax (PMID 22120026)

The compound results in increased expression of protein:
- Bcl2 (PMID 22120026)

The compound results in decreased activity of protein:
- Casp3 (PMID 22120026)

Compound: ginkgolide K (MeSH C481151)
